Pathway figure: Herpesvirus host shutoff-associated proteins mediate evasion of the type I IFN signaling pathway (refer to )
Paper: Host shutoff activity of VHS and SOX-like proteins: role in viral survival and immune evasion. Tianqiong He, et al. Virol J. 2020;17:68. PMC7235440, F1
Automatic matches of the figure's words to Homo sapiens gene names (unchecked): CGAS, IFI16, MAVS, MYD88, TRAF6, TRAF3, TBK1, IRF7, IRF3, STAT2, TLR9, TLR2, TLR3

Caption: Herpesvirus host shutoff-associated proteins mediate evasion of the type I IFN signaling pathway (refer to [])
